Organism: Mus musculus
Source: miRTarBase
Content: experimentally tested microRNA to target interactions; genes are those of the organism named

Weak evidence from HITS-CLIP聽, PMID 24038734 (1):
Ddit4

microRNA: hsa-miR-3607-3p
